BM 15766
Homo sapiens, Comparative Toxicogenomics Database, MeSH C047457

BM 15766 results in decreased activity of protein:
- DHCR7 (PMID 16365879)

Interactions in context:
- [BM 15766 results in decreased activity of DHCR7 protein] which results in increased abundance of 7-dehydrocholesterol (PMID 16365879, 16824767)

Effects on cell and tissue processes:
- BM 15766 results in increased cellular response to UV-B, in Foreskin, Dermis, Fibroblasts, Cells, Cultured (PMID 16824767)
- BM 15766 results in increased cellular response to UV-B, in Foreskin, Epidermis, Keratinocytes, Cells, Cultured (PMID 16365879)
- [BM 15766 results in increased cellular response to UV-B] which results in increased abundance of Calcifediol, in Foreskin, Dermis, Fibroblasts, Cells, Cultured (PMID 16824767)
- [BM 15766 results in increased cellular response to UV-B] which results in increased activity of VDR protein, in Keratinocytes, Cell Line, Transformed (PMID 16365879)
- [BM 15766 results in increased cellular response to UV-B] which results in increased chemical synthesis of Calcitriol, in Foreskin, Epidermis, Keratinocytes, Cells, Cultured (PMID 16365879)
- [BM 15766 results in increased cellular response to UV-B] which results in increased expression of CYP24A1 mRNA, in Foreskin, Epidermis, Keratinocytes, Cells, Cultured (PMID 16365879)
- GC protein inhibits the reaction [BM 15766 results in increased cellular response to UV-B], in Foreskin, Epidermis, Keratinocytes, Cells, Cultured (PMID 16365879)
- GC protein inhibits the reaction [[BM 15766 results in increased cellular response to UV-B] which results in increased expression of CYP24A1 mRNA], in Foreskin, Epidermis, Keratinocytes, Cells, Cultured (PMID 16365879)
- Ketoconazole inhibits the reaction [BM 15766 results in increased cellular response to UV-B], in Foreskin, Epidermis, Keratinocytes, Cells, Cultured (PMID 16365879)
- Ketoconazole inhibits the reaction [[BM 15766 results in increased cellular response to UV-B] which results in increased expression of CYP24A1 mRNA], in Foreskin, Epidermis, Keratinocytes, Cells, Cultured (PMID 16365879)
